1-(2-fluorophenyl)-3-(2-(morpholin-2-yl)ethyl)-1,3-dihydro-2,1,3-benzothiadiazole 2,2-dioxide
Homo sapiens, Comparative Toxicogenomics Database, MeSH C568514

Interactions in context:
- 1-(2-fluorophenyl)-3-(2-(morpholin-2-yl)ethyl)-1,3-dihydro-2,1,3-benzothiadiazole 2,2-dioxide binds to and results in decreased activity of SLC6A2 protein (PMID 21916421)
